MNXR201746: reaction in the MetaNetX namespace

Reaction: NADH + 2 H(+) + O2 + phenazine-1,6-dicarboxylate = 6-hydroxyphenazine-1-carboxylate + CO2 + NAD(+) + H2O
Mass and charge balanced.
Compounds:
- NADH (MNXM10; chebi:57945), C21H27N7O14P2, charge -2, SMILES NC(=O)C1=CN([C@@H]2O[C@H](COP(=O)([O-])OP(=O)([O-])OC[C@H]3O[C@@H](N4C=NC5=C4N=CN=C5N)[C@H](O)[C@@H]3O)[C@@H](O)[C@H]2O)C=CC1
- H(+) (MNXM1; mnx:PROTON), H, charge 1, SMILES [H+]
- O2 (MNXM735438; chebi:15379), O2, charge 0, SMILES O=O
- phenazine-1,6-dicarboxylate (MNXM74890; chebi:131980), C14H6N2O4, charge -2, SMILES O=C([O-])C1=CC=CC2=NC3=C(C=CC=C3C(=O)[O-])N=C12
- 6-hydroxyphenazine-1-carboxylate (MNXM1377776; chebi:192496), C13H7N2O3, charge -1, SMILES O=C([O-])C1=CC=CC2=C1N=C1C=CC=C(O)C1=N2
- CO2 (MNXM13; chebi:16526), CO2, charge 0, SMILES O=C=O
- NAD(+) (MNXM8; chebi:57540), C21H26N7O14P2, charge -1, SMILES NC(=O)C1=CC=C[N+]([C@@H]2O[C@H](COP(=O)([O-])OP(=O)([O-])OC[C@H]3O[C@@H](N4C=NC5=C4N=CN=C5N)[C@H](O)[C@@H]3O)[C@@H](O)[C@H]2O)=C1
- H2O (WATER; mnx:WATER), H2O, charge 0, SMILES [H]O[H]

The same reaction in each source database:
- Rhea 72519: phenazine-1,6-dicarboxylate + NADH + O2 + 2 H(+) = 6-hydroxyphenazine-1-carboxylate + CO2 + NAD(+) + H2O
